ibudilast
Rattus norvegicus, Comparative Toxicogenomics Database, MeSH C038366

Interactions in context:
- ibudilast inhibits the reaction [Dronabinol results in increased expression of AIF1 protein] (PMID 26499171)
- ibudilast inhibits the reaction [Dronabinol results in increased expression of CNR2 protein] (PMID 26499171)
- ibudilast inhibits the reaction [Dronabinol results in increased expression of NOS2 protein] (PMID 26499171)
- ibudilast inhibits the reaction [Dronabinol results in increased expression of PTGS2 protein] (PMID 26499171)
- ibudilast inhibits the reaction [Dronabinol results in increased expression of TNF protein] (PMID 26499171)

Effects on cell and tissue processes:
- ibudilast inhibits the reaction [Dronabinol results in increased microglial cell activation], in Prefrontal Cortex (PMID 26499171)
- ibudilast inhibits the reaction [Dronabinol results in decreased response to environmental enrichment] (PMID 26499171)
